Phenylpropenamide synthesis pathway and structures
Trapping of Hepatitis B Virus capsid assembly intermediates by phenylpropenamide assembly accelerators. Sarah P. Katen, et al. ACS Chem Biol. ;5(12):1125-1136. PMC3003741, F1
